Reaction: 2'-N-hydroxyrifampicin (MNXM1368523) + NAD(P) (MNXM137) + H2O (WATER) = NAD(P)H (MNXM162231) + O2 (MNXM735438) + rifampicin (MNXM740424)
Not balanced or not checked.

The same reaction in each source database:
- ModelSEED: O2 + 2 H+ + NADH-P-OR-NOP + 3-[(4-methylpiperazin-1-yl)iminomethyl]rifamycin = H2O + NAD-P-OR-NOP + 2'-N-hydroxyrifampicin

Names: rifampicin monooxygenase
EC numbers: 1.14.13.211 (rifampicin monooxygenase)
Source identifiers: ModelSEED rxn41214
MetaNetX MNXR183918
